Molecular pathways of memory reconsolidation
Post-retrieval extinction as reconsolidation interference: methodological issues or boundary conditions?. Alessia Auber, et al. Psychopharmacology (Berl). ;226(4):631-647. PMC3682675, F1

Molecular pathways of memory reconsolidation. Molecular signalling cascades downstream of β-adrenergic receptors (βAR), dopamine D1 receptor (D1) and N-methyl-d-aspartate receptors (NMDAR) have been shown to be implicated in reconsolidation. The mammalian target of rapamycin (mTOR), influenced by the activities of neuronal surface receptors and channels including NMDAR, α-amino-3-hydroxy-5-methyl-4-isoxazolepropionic acid receptor (AMPAR), and dopaminergic and metabotropic glutamate receptors (mGluR), also seems to play a key role in reconsolidation through the phosphorylation of kinase p70S6 (p70S6K) and ribosomal protein S6 (rpS6P). βAR and D1 activate adenylyl cyclase (AC) leading to protein kinase A (PKA) phosphorylation and gene expression. PKA also phosphorylates AMPAR after memory retrieval. Ca++ influx from NMDAR and AMPAR activates the extracellular signal-regulated kinase pathway (ERK), by rat sarcoma (RAS) and mitogen- activated protein kinase (MEK), and phosphatidylinositide 3-kinases (PI3K). Phosphorylation of ERK increases the levels of the transcription factors ets-like gene-1 (Elk-1), phosphorylated cAMP response element binding (pCREB), known to be involved in reconsolidation. PI3K activation leads to mTOR activation resulting in p70S6K and rpS6 phosphorylation and synaptic protein translation. mGluR1 receptor activation is requested after post-retrieval extinction leading to the selective removal of synaptic calcium-permeable AMPAR (X symbol in the Figure). Although the molecular details are not yet known the mGluR1-induced internalization of AMPAR may distinguish reconsolidation update from conventional extinction
